Regulatory module: Module M9: inositol catabolic process
Species: Bacillus subtilis subsp. subtilis str. 168
Database: Abasy Atlas
Enriched processes: inositol catabolic process (GO:0019310, q = 3.3e-13)
Method: natural decomposition of the regulatory network into locally independent modules

Genes:
- iolA
- iolB: 5-deoxy-glucuronate isomerase
- iolC: 5-dehydro-2-deoxygluconokinase
- iolD: 3D-(3,5/4)-trihydroxycyclohexane-1,2-dione hydrolase
- iolE: inosose dehydratase
- iolF: minor myo-inositol transporter IolF
- iolG: inositol 2-dehydrogenase/D-chiro-inositol 3-dehydrogenase
- iolH: myo-inositol catabolism protein IolH
- iolI: inosose isomerase
- iolJ: 6-phospho-5-dehydro-2-deoxy-D-gluconate aldolase
- iolR: HTH-type transcriptional regulator IolR
- iolS: aldo/keto reductase family protein IolS
- iolT: major myo-inositol transporter IolT
